# The GSH-induced LITAF Domain Protein (GILP) Family (TC 9.B.230)

Transporter Classification Database family. Class 9: Incompletely Characterized Transport Systems; subclass 9.B: Putative transport proteins.

The GSH-induced LITAF Domain Protein (GILP) Family Lipopolysaccharide-induced tumor necrosis factor-α (LITAF) is a membrane protein that is highly dependent on correct location to exert transcription factor activity and protein quality control. In humans, LITAF, PIG7 (p53-inducible gene 7), and SIMPLE (small integral membrane protein of the lysosome/late endosome) refer to the same gene, which acts as a tumor suppressor. Several studies have shown that the transcription factor activity and nuclear translocation of the LITAF protein are critical for the induction of several immune cells via classical pathways. In plants, LITAF protein corresponds to the plasma membrane protein AtGILP (Arabidopsis thaliana GSH-induced LITAF domain protein). Cabreira-Cagliari et al. 2017 investigated the LITAF-containing proteins, GILP proteins, in Viridiplantae. They identified 59 genes in 46 species, whose gene copies range from one to three. Phylogenetic analysis showed that multiple copies were originated via block duplication posteriorly to the monocot and eudicot separation. Analysis of the LITAF domain of GILP proteins allowed the identification of a putative domain signature in Viridiplantae, containing a CXXCX41HXCPXC motif. The subcellular location for the majority of GILP proteins was predicted to be in the plasma membrane, based on a transmembrane domain positioned within the LITAF domain. In silico analysis showed that the GILP genes are neither tissue-specific nor ubiquitously expressed, being responsive to stress conditions. Finally, investigation of the GILP protein network resulted in the identification of genes whose families are known to be involved with biotic and/or abiotic stress responses (Cabreira-Cagliari et al. 2017).